Transcription factor: HTATIP2 (HIV-1 Tat interactive protein 2)
Organism: Homo sapiens
Source: CollecTRI
Content: signed transcription factor to target gene interactions collected from curated and text-mined resources

Repressed targets (4):
- CCND1 (cyclin D1): ExTRI, NTNU curated; PMID 25135222
- MMP2 (matrix metallopeptidase 2): TRRUST; PMID 19349353
- SPP1 (secreted phosphoprotein 1): ExTRI, TRRUST; PMID 18537194, 19349353
- VEGFA (vascular endothelial growth factor A): ExTRI, TRRUST; PMID 19349353, 19423615

Targets with no sign in the literature, counted as activated by default (13):
- ADAMTS7 (ADAM metallopeptidase with thrombospondin type 1 motif 7): ExTRI; PMID 19423615
- CCN5 (cellular communication network factor 5): ExTRI; PMID 17533366
- CDH1 (cadherin 1): ExTRI; PMID 19423615
- EGF (epidermal growth factor): ExTRI; PMID 25135222
- EPHB2 (EPH receptor B2): ExTRI; PMID 19423615
- ESR1 (estrogen receptor 1): ExTRI; PMID 15073177
- FN1 (fibronectin 1): ExTRI; PMID 18537194
- HTATIP2 (HIV-1 Tat interactive protein 2): ExTRI; PMID 18537194, 19010857
- IGF1 (insulin like growth factor 1): ExTRI; PMID 17533366
- IL1B (interleukin 1 beta): ExTRI; PMID 19423615
- MET (MET proto-oncogene, receptor tyrosine kinase): ExTRI; PMID 19423615
- MYC (MYC proto-oncogene, bHLH transcription factor): ExTRI; PMID 15073177
- TGFB1 (transforming growth factor beta 1): ExTRI; PMID 19423615
